A KEGG ortholog group

## Functional classification
  KEGG Orthology (KO) > Brite Hierarchies > Protein families: metabolism > Glycosyltransferases
  Enzymes > 2. Transferases > 2.4  Glycosyltransferases > 2.4.1  Hexosyltransferases > 2.4.1.218  this ortholog
  Glycosyltransferases > Others > Hydrophobic molecule

This ortholog is hydroquinone glucosyltransferase.
KEGG ortholog K08237
EC: 2.4.1.218

## Genes in model organisms
  Arabidopsis thaliana (thale cress): AT1G01390, UGT72B3, GT72B1
  Oryza sativa japonica (Japanese rice): 107275662, 4326623, 4326625, 4328850, 4328852, 4328853, 9266321, 9271160

## Cross-references
  GO: 0050505
  CAZy: GT1

## References
  Arend J et al. Hydroquinone: O-glucosyltransferase from cultivated Rauvolfia cells: enrichment and partial amino acid sequences. Phytochemistry 53:187-93 (2000) doi:10.1016/S0031-9422(99)00539-7
